Organism: Homo sapiens

Regulation collected from pathway and interaction resources:
PRKACA (cAMP-dependent protein kinase catalytic subunit alpha) acts on [this gene product] [PhosphoSite, iPTMnet; PMID 23305758]
AR (Androgen receptor) regulates transcription of [this gene product] [HTRIdb; PMID 20610535]
5311358 acts on [this gene product] [Guide2Pharma; PMID 8688080, 9804555]
Phosphorylation at Thr199 by PRKACA [PhosphoSite]
Phosphorylation at Ser412 by PRKACA [PhosphoSite]
Binding partners, no direction known: KCNJ3 [BioGRID, HINT, HPRD; PMID 9108307, 33961781, 11741896, 9765280, 9891030]

Intercellular roles and location: ion channel, peripheral, receptor, transmembrane, transporter

Target: KCNJ5
Identifier: P48544
Protein name: G protein-activated inward rectifier potassium channel 4